Reaction: 4-Aminobenzoate + 4-Aminobenzenesulfonate <-> 4 H+ + 4-Carboxy-4'-sulfoazobenzene (SABIO-RK)